Ortholog: type VI secretion system secreted protein VgrG
KEGG ortholog K11904
Symbol: vgrG

[Pathways]
Bacterial secretion system (map03070)

[Functional classification]
KEGG Orthology (KO) > Brite Hierarchies > Protein families: signaling and cellular processes > Secretion system
Secretion system > Type VI secretion system > Imp/Vas secretion system core components

[Genes in model organisms]
Pseudomonas aeruginosa PAO1: vgrG1, PA0095, PA0262, PA1511, PA2373, PA2685, PA3294, PA3486, PA5090, PA5266

[Cross-references]
COG: COG3501
TC: 3.A.23.1

[References]
Filloux A et al. The bacterial type VI secretion machine: yet another player for protein transport across membranes. Microbiology 154:1570-83 (2008) doi:10.1099/mic.0.2008/016840-0
Coulthurst SJ. The Type VI secretion system - a widespread and versatile cell targeting system. Res Microbiol 164:640-54 (2013) doi:10.1016/j.resmic.2013.03.017
